# The NS4a Viroportin (NS4a) Family (TC 1.A.80)

Transporter Classification Database family. Class 1: Channels/Pores; subclass 1.A: α-Type Channels. 1 transport systems.

1.A.80.1.1  Channel forming Hepatitis C virus NS4a peptide (54 aas) (viroportin NS4a)
  Example: Hepatitis C virus NS4a peptide (D2K2A7) [Virus]
  Substrates: molecule